Ligands:
Approved drug: ibudilast (allosteric modulator, negative; pKi 4.5; human; PMID 20534506)
Approved drug: iguratimod (inhibitor, inhibition; pIC50 5.2; human; PMID 27793992)
ISO-1 (inhibitor, inhibition; pIC50 4.7; human; PMID 24967533)
MIF inhibitor 3bb (inhibitor, inhibition; pKi 7.2; human; PMID 25697265)
Orita-13 (inhibitor, inhibition; pKi 4.8; human; PMID 27156768)
Orita-13 (inhibitor, inhibition; pKi 7.4; human)
compound 10b [PMID: 41766566] (inhibitor, inhibition; pIC50 6.0; human; PMID 41766566)
fluorescent MIF ligand B (inhibitor, binding; pKd 7.2; human; PMID 27299179)

Target: macrophage migration inhibitory factor